Relations of Homo sapiens RPS2P45 in Comparative Toxicogenomics Database, through Pathway Commons

RPS2P45 is affected by N,N,N',N'-tetrakis(2-pyridylmethyl)ethylenediamine [PMID 19013360]; butanal [PMID 26079696].